# The Proton-translocating Cytochrome Oxidase (COX) Superfamily (TC 3.D.4) (part 2 of 2)

Transporter Classification Database family. Class 3: Primary Active Transporters; subclass 3.D: Oxidoreduction-driven transporters. 29 transport systems.

3.D.4.6.2  Cytochrome c aa3 oxidase (COX). The 3-d structure is known (PDB# 1M56) (Lee et al., 2012). There are three hydrophobic channels connecting the hydrophobic membrane through the protein to the heme A3/CuB binuclear center (BNC), two of which are probably preferred for O2 diffusion (Oliveira et al. 2014). The D channel is the proton transporting channel, and mutations in residues along this channel, especially N139 in subunit 1, uncouple H+ transport from electron flow (Han et al. 2005). Liang et al. 2017 provided insight into the decoupling mechanisms of CcO mutants, and explained how kinetic gating in the D-channel is imperative to achieving high proton-pumping efficiency in the WT CcO. The O2 molecules that arrived in the reduction site diffuse through the X-ray-observed tunnel, despite its apparent constriction, supporting its role as the main O2 delivery pathway in cytochrome aa3 (Mahinthichaichan et al. 2018).
  Example: COX chains A-D of Rhodobacter spheroides Chain A (P33517) Chain B (Q03736) Chain C (Q3J5F6) Chain D (Q3IZW6) [Bacteria]
  Substrates: hydron
  Proteins: ctaD (P33517) - Cytochrome c oxidase subunit 1 - Cereibacter sphaeroides (Rhodobacter sphaeroides) - 12 TMS - Cell membrane / Multi-pass membrane protein; ctaC (Q03736) - Cytochrome c oxidase subunit 2 - Cereibacter sphaeroides (Rhodobacter sphaeroides) - 3 TMS - Cell membrane / Multi-pass membrane protein; DQL45_RS02135 (Q3J5F6) - Cytochrome c oxidase, aa3-type, subunit III - Rhodobacter sphaeroides (strain ATCC 17023 / 2.4.1 / NCIB 8253 / DSM 158) - 7 TMS; DQL45_RS12335 (Q3IZW6) - Aa3-type cytochrome c oxidase subunit IV - Rhodobacter sphaeroides (strain ATCC 17023 / 2.4.1 / NCIB 8253 / DSM 158) - 1 TMS
  Structures: 1M56, 1M57, 2GSM, 3DTU, 3FYE, 3FYI, 3om3, 3omi, 5WEH, 6CI0
  PMIDs: 1313140, 1648008
  Pfam: PF00115, PF00116, PF02790, PF00510, PF07835

3.D.4.7.1  Cytochrome oxidase (Cox1-3). A radical in the peroxide-produced F-type ferryl form of bovine cytochrome c oxidase has been identified (Sztachova et al. 2022).
  Example: Coxl-3 of Bos taurus [Eukaryotes]
  Substrates: hydron
  Proteins: MT-CO1 (P00396) - Cytochrome c oxidase subunit 1 - Bos taurus (Bovine) - 13 TMS - Mitochondrion inner membrane / Multi-pass membrane protein; MT-CO3 (P00415) - Cytochrome c oxidase subunit 3 - Bos taurus (Bovine) - 6 TMS - Mitochondrion inner membrane / Multi-pass membrane protein; MT-CO2 (P68530) - Cytochrome c oxidase subunit 2 - Bos taurus (Bovine) - 2 TMS - Mitochondrion inner membrane / Multi-pass membrane protein
  Structures: 1OCC, 1OCO, 1OCR, 1OCZ, 1V54, 1V55, 2DYR, 2DYS, 2EIJ, 2EIK, 2EIL, 2EIM, 2EIN, 2OCC, 2ZXW, 3ABK, 3ABL, 3ABM, 2Y69, 2YBB, 3AG1, 3AG2, 3AG3, 3AG4, 3ASN, 3ASO, 3WG7, 3X2Q, 5B1A, 5B1B, 5B3S, 5GPN, 5IY5, 5LUF, 5W97, 5WAU, 5X19, 5X1B, 5X1F, 5XDQ, 5XDX, 5XTH, 5XTI, 5Z84, 5Z85, 5Z86, 5ZCO, 5ZCP, 5ZCQ, 6J8M, 6JUW, 6JY3, 6JY4, 6NKN, 6NMF, 6NMP
  PMIDs: 7120390, 2165784, 10338009, 8638158, 10089392, 10771420, 220175, 6265319
  Pfam: PF00115, PF00116, PF02790, PF00510

3.D.4.8.1  Cytochrome oxidase (Cox). The factors limiting the allotopic production of the Cox2 subunit of yeast cytochrome c oxidase have been discovered (Nieto-Panqueva et al. 2024). The biogenesis pathway followed by the allotopically produced Cox2 subunit based on the participation of the 2 different structural/functional forms of the TIM23 translocon, TIM23MOTOR and TIM23SORT must follow a concerted and sequential mode of action to insert Cox2W56R into the inner mitochondrial membrane in the correct Nout-Cout topology (Nieto-Panqueva et al. 2024). The Plasmodium falciparum putative SURF1 protein can functionally replace SHY1, a COX assembly factor of complex IV of the mitochondrial electron transfer complex of Saccharomyces cerevisiae (Chellappan et al. 2021).
  Example: Cytochrome oxidase (Cox) of Saccharomyces cerevisiae Cox1p; Cox subunit I [Q0045] (NP_009305) Cox2p; Cox subunit II [Q0250] (NP_009326) Cox3p; Cox subunit III [Q0275] (NP_009328) Cox4p; Cox subunit IV [YGL187c] (NP_011328) Cox5Ap; Cox subunit Va [YNL052w] (aerobically induced) (NP_014346) Cox5Bp; Cox subunit Vb [YIL111w] (anaerobically induced) (NP_012155) Cox6p; Cox subunit VI [YHR051w] (NP_011918) Cox7p; Cox subunit VII [YMR256c] (NP_013983) Cox8p; Cox subunit VIII [YLR395c] (NP_013499) Cox9p; Cox subunit VIIa [YDL067c] (NP_010216) Cox11p; Cox assembly protein [YPL132w] (NP_015193) Cox12p; Cox subunit VIb [YLR038c] (NP_013139) Cox13p; Cox subunit VIa [YGL191w] (NP_011324) Shylp; Cox chaperone [YGR112w] (NP_011627) [Yeast]
  Proteins: COX1 (P00401) - Cytochrome c oxidase subunit 1 - Saccharomyces cerevisiae (strain ATCC 204508 / S288c) (Baker's yeast) - 12 TMS - Mitochondrion inner membrane / Multi-pass membrane protein; COX2 (P00410) - Cytochrome c oxidase subunit 2 - Saccharomyces cerevisiae (strain ATCC 204508 / S288c) (Baker's yeast) - 2 TMS - Mitochondrion inner membrane / Multi-pass membrane protein; COX3 (P00420) - Cytochrome c oxidase subunit 3 - Saccharomyces cerevisiae (strain ATCC 204508 / S288c) (Baker's yeast) - 7 TMS - Mitochondrion inner membrane / Multi-pass membrane protein; COX4 (P04037) - Cytochrome c oxidase subunit 4, mitochondrial - Saccharomyces cerevisiae (strain ATCC 204508 / S288c) (Baker's yeast) - Mitochondrion inner membrane; COX5A (P00424) - Cytochrome c oxidase subunit 5A, mitochondrial - Saccharomyces cerevisiae (strain ATCC 204508 / S288c) (Baker's yeast) - 1 TMS - Mitochondrion inner membrane; COX5B (P00425) - Cytochrome c oxidase subunit 5B, mitochondrial - Saccharomyces cerevisiae (strain ATCC 204508 / S288c) (Baker's yeast) - 1 TMS - Mitochondrion inner membrane; COX6 (P00427) - Cytochrome c oxidase subunit 6, mitochondrial - Saccharomyces cerevisiae (strain ATCC 204508 / S288c) (Baker's yeast) - Mitochondrion inner membrane; COX7 (P10174) - Cytochrome c oxidase subunit 7, mitochondrial - Saccharomyces cerevisiae (strain ATCC 204508 / S288c) (Baker's yeast) - 1 TMS - Mitochondrion inner membrane; COX8 (P04039) - Cytochrome c oxidase subunit 8, mitochondrial - Saccharomyces cerevisiae (strain ATCC 204508 / S288c) (Baker's yeast) - 1 TMS - Mitochondrion inner membrane; COX9 (P07255) - Cytochrome c oxidase subunit 9, mitochondrial - Saccharomyces cerevisiae (strain ATCC 204508 / S288c) (Baker's yeast) - 1 TMS - Mitochondrion inner membrane; COX11 (P19516) - Cytochrome c oxidase assembly protein COX11, mitochondrial - Saccharomyces cerevisiae (strain ATCC 204508 / S288c) (Baker's yeast) - 1 TMS - Mitochondrion inner membrane / Single-pass membrane protein / Intermembrane side; COX12 (Q01519) - Cytochrome c oxidase subunit 12, mitochondrial - Saccharomyces cerevisiae (strain ATCC 204508 / S288c) (Baker's yeast) - Mitochondrion; COX13 (P32799) - Cytochrome c oxidase subunit 13, mitochondrial - Saccharomyces cerevisiae (strain ATCC 204508 / S288c) (Baker's yeast) - 1 TMS - Mitochondrion inner membrane; SHY1 (P53266) - Cytochrome oxidase assembly protein SHY1 - Saccharomyces cerevisiae (strain ATCC 204508 / S288c) (Baker's yeast) - 2 TMS - Mitochondrion inner membrane / Multi-pass membrane protein
  Structures: 1HR8, 2ODX, 6GIQ, 6HU9, 6T0B, 6T15, 6YMX, 6YMY
  PMIDs: 6254986, 9872396, 2664712, 7851399, 225327, 230513, 2547760, 226981, 6248512, 3549452, 6098449, 9046087, 9169869, 17244705, 3033605, 6327686, 17761666, 11470436, 2836092, 2991248, 2824989, 8533472, 8904343, 9169873, 17322287, 2986105, 6300105, 14562106, 9169870, 2548089, 6210289, 8091229, 2537949, 6290493, 2168889, 2158084, 9169872, 3013877, 3023386, 9169871, 6327685, 3023385, 2158998, 2550765, 9169867, 9169875, 2167832, 1325447, 1331057, 1331058, 8395517, 8905931, 9162072, 11782424, 14562095, 14576278, 17882260, 17882259, 18541668
  Pfam: PF00115, PF00116, PF02790, PF00510, PF01215, PF02936, PF02284, PF02935, PF04442, PF02297, PF02046, PF02104

3.D.4.9.1  Quinol oxidase (proton gradient generated only by chemical charge separation) (Purschke et al., 1997) [DoxA + DoxD comprise a novel membrane-bound thiosulfate: quinone oxidoreductase, Dox (Müller et al., 2004)]
  Example: DoxABCDEF of Acidianus ambivalens DoxA (173 aas) (CAA69987) DoxB (587 aas) (CAA69980) DoxC (344 aas) (CAA69981) DoxD (174 aas) (CAA69986) DoxE (64 aas) (CAA69982) DoxF (67 aas) (CAA69983) [Archaea]
  Substrates: hydron
  Proteins: P94117 - DoxB aka Heme bearing subunit I of the terminal oxidase - Acidianus ambivalens (Desulfurolobus ambivalens) - 14 TMS - Cell inner membrane / Multi-pass membrane protein; P94118 - DoxC - Acidianus ambivalens (Desulfurolobus ambivalens) - 3 TMS - Cell inner membrane / Multi-pass membrane protein; D1866_RS10490 (P94119) - DoxE - Acidianus ambivalens (Desulfurolobus ambivalens) - 2 TMS - Cell inner membrane / Multi-pass membrane protein; P94120 - DoxF - Acidianus ambivalens (Desulfurolobus ambivalens) - 1 TMS; doxD (P97207) - Thiosulfate dehydrogenase [quinone] large subunit - Acidianus ambivalens (Desulfurolobus ambivalens) - 4 TMS - Cell inner membrane / Multi-pass membrane protein; doxA (P97224) - Thiosulfate dehydrogenase [quinone] small subunit - Acidianus ambivalens (Desulfurolobus ambivalens) - 1 TMS
  PMIDs: 9023221
  Pfam: PF07680, PF00115, PF04173

3.D.4.10.1  Nitric oxide reductase (EC #1.7.99.7) (NorBC) (component of the anerobic, respiratory chain that converts NO3- to N2; denitrification) [reaction catalyzed by Nor: 2 nitric oxide (NO) + 2e- + 2H+ → nitrous oxide (N20) + H2O]. This enzyme does not pump protons across the bacterial membrane (Reimann et al. 2007), but the protons needed for the reaction are taken from the periplasmic side of the membrane (from which side the electrons are donated). P. denitrificans NOR uses a single defined proton pathway with residues Glu-58 and Lys-54 from the NorC subunit at the entrance (ter Beek et al. 2016). norC and norB encode the cytochrome-c-containing subunit II and cytochrome b-containing subunit I of nitric-oxide reductase (NO reductase), respectively. norQ encodes a protein with an ATP-binding motif and is similar to NirQ from Pseudomonas stutzeri and Pseudomonas aeruginosa and CbbQ from Pseudomonas hydrogenothermophila. norE encodes a protein with five putative transmembrane alpha-helices and has similarity to CoxIII, the third subunit of the aa3-type cytochrome-c oxidases. norF encodes a small protein with two putative transmembrane alpha-helices. Mutagenesis of norC, norB, norQ or norD resulted in cells unable to grow anaerobically. Nitrite reductase and NO reductase (with succinate or ascorbate as substrates) and nitrous oxide reductase (with succinate as substrate) activities were not detected in these mutant strains. Nitrite extrusion was detected in the medium, indicating that nitrate reductase was active. The norQ and norD mutant strains retained about 16% and 23% of the wild-type level of NorC, respectively. The norE and norF mutant strains had specific growth rates and NorC contents similar to those of the wild-type strain, but had reduced NOR and NIR activities, indicating that their gene products are involved in regulation of enzyme activity (de Boer et al. 1996).
  Example: NorBC of Paracoccus denitrificans NorB (Q51603; 462 aas; 12 TMSs) NorC (Q51662; 150 aas; 1 N-terminal TMS) NorD (Q51665;638 aas; 0 TMSs) NorE (Q51666; 167 aas; 5 TMSs) NorF (Q51667; 77 aas and 2 TMSs) [Bacteria]
  Substrates: hydron
  Proteins: norC (Q51662) - Nitric oxide reductase subunit C - Paracoccus denitrificans - 1 TMS - Cell membrane / Single-pass membrane protein; Q51663 - NorB aka Nitric oxide reductase, large subunit - Paracoccus denitrificans - 12 TMS - Cell projection / Multi-pass membrane protein; Q51665 - NorD protein - Paracoccus denitrificans; Q51666 - NorE protein - Paracoccus denitrificans - 5 TMS; Q51667 - NorF protein - Paracoccus denitrificans - 2 TMS; norQ (Q51664) - Protein NorQ - Paracoccus denitrificans (strain Pd 1222)
  PMIDs: 9022686, 9748316
  Pfam: PF00115, PF00034

3.D.4.10.2  Bacterial respiratory, anaerobic, nitric oxide reductase (NorBC) (not a proton pump; Flock et al., 2008 )
  Example: NorBC of Pseudomonas stutzeri NorB (cytochrome b subunit; 474 aas) (P98008) NorC (cytochrom c subunit, 146 aas) (Q52527) [Gram-negative bacteria]
  Substrates: hydron
  Proteins: norB (P98008) - Nitric oxide reductase subunit B - Stutzerimonas stutzeri (Pseudomonas stutzeri) - 12 TMS - Cell membrane / Multi-pass membrane protein; norC (Q52527) - Nitric oxide reductase subunit C - Stutzerimonas stutzeri (Pseudomonas stutzeri) - 1 TMS - Cell membrane / Single-pass membrane protein
  PMIDs: 7508388, 2542222, 9521721, 1551856
  Pfam: PF00115, PF00034

3.D.4.10.3  Nitric oxide reductase, NorBC. 3-d structure known (PDB# 3o0R) (Lee et al., 2012)
  Example: NorBC of Pseudomonas aeruginosa NorB (Chain B) (Q59647) NorC (Chain C) (Q59646) [Bacteria]
  Substrates: hydron
  Proteins: norB (Q59647) - Nitric oxide reductase subunit B - Pseudomonas aeruginosa (strain ATCC 15692 / DSM 22644 / CIP 104116 / JCM 14847 / LMG 12228 / 1C / PRS 101 / PAO1) - 12 TMS - Cell membrane / Multi-pass membrane protein; norC (Q59646) - Nitric oxide reductase subunit C - Pseudomonas aeruginosa (strain ATCC 15692 / DSM 22644 / CIP 104116 / JCM 14847 / LMG 12228 / 1C / PRS 101 / PAO1) - 1 TMS - Cell membrane / Single-pass membrane protein
  Structures: 3O0R, 3WFB, 3WFC, 3WFD, 3WFE, 5GUW, 5GUX
  PMIDs: 7711073, 10984043
  Pfam: PF00115, PF00034

3.D.4.10.4  Nitric oxide reductase of 787 aas and 14 TMSs, NorZ. This copper-A-dependent NOR uses cytochrome c₅₅₁ as electron donor but lacks menaquinol activity (Al-Attar and de Vries 2015). Employing reduced phenazine ethosulfate (PESH) as electron donor, the main NO reduction pathway catalyzed by Cu(A)Nor reconstituted in liposomes involves transmembrane cycling of the PES radical. Cu(A)Nor reconstituted in liposomes generates a proton electrochemical gradient across the membrane similar in magnitude to cytochrome aa₃, suggesting that bacilli using Cu(A)Nor to exploit NO reduction to increase cellular ATP production (Al-Attar and de Vries 2015).
  Example: NOR of Bacillus azotoformans
  Substrates: proton
  Protein: K6C808 - Nitric-oxide reductase qNorB - Bacillus azotoformans LMG 9581 - 14 TMS

3.D.4.10.5  Nitric oxide reductase large subunit, NorB, of 753 aas and 14 TMSs (Al-Attar and de Vries 2015).
  Example: NorB of Bacillus azotoformans
  Substrates: proton
  Protein: K6ECM4 - Nitric-oxide reductase qNorB - Bacillus azotoformans LMG 9581 - 14 TMS

3.D.4.11.1  Cytochrome oxidase (Cox or CcO). Reversible hydration-level changes of the cavity can be a key factor that regulates the branching of proton transfer events and therefore contributes to the vectorial efficiency of proton transport (Son et al. 2017). Cox16 is required for the assembly of the mitochondrial cytochrome c oxidase (respiratory chain complex IV (CIV)), possibly by promoting the insertion of copper into the active site of cytochrome c oxidase subunit II (MT-CO2/COX2) (Cerqua et al. 2018; Aich et al. 2018). Lipid composition affects the efficiency of the functional reconstitution of the cytochrome c oxidase (Hugentobler et al. 2020). The DeepCys program has been used to predict the functions of cysteine residues in Cox2 (Nallapareddy et al. 2021).
  Example: Cox of Homo sapiens (CoxI-VIII3) CoxI (Cox1) (P00395) CoxII (Cox2) (P00403) CoxIII (Cox3) (P00414) CoxIV-1 (isoform 1) (Cox41) (P13073) CoxIV-2 (isoform 2) (Cox42) (Q96KJ9) CoxVa (Cox5a) (P20674) CoxVb (Cox5b) (P10601) CoxVIa (Cox6A2) (Q02221) CoxVIb (Cox6B2) (Q6YFQ2) CoxVIIa-H (Cox7A1) (P24310) CoxVIIa-L (Cox7A2) (P14406) CoxVIIb2 (Cox7B2) (Q8TF08) CoxVIIc (Cox7c) (P15954) CoxVIII-1 (Cox 81) (P48772) (Mouse; human not available) CoxVIII-2 (Cox82) (P10176) CoxVIII-3 (Cox83) (Q7Z4L0) Cox 16, auxillary subunit (Q9P0S2) [Animals]
  Substrates: hydron
  Proteins: MT-CO1 (P00395) - Cytochrome c oxidase subunit 1 - Homo sapiens (Human) - 12 TMS - Mitochondrion inner membrane / Multi-pass membrane protein; MT-CO2 (P00403) - Cytochrome c oxidase subunit 2 - Homo sapiens (Human) - 2 TMS - Mitochondrion inner membrane / Multi-pass membrane protein; MT-CO3 (P00414) - Cytochrome c oxidase subunit 3 - Homo sapiens (Human) - 6 TMS - Mitochondrion inner membrane / Multi-pass membrane protein; COX8A (P10176) - Cytochrome c oxidase subunit 8A, mitochondrial - Homo sapiens (Human) - 1 TMS - Mitochondrion inner membrane; COX5B (P10606) - Cytochrome c oxidase subunit 5B, mitochondrial - Homo sapiens (Human) - Mitochondrion inner membrane; COX4I1 (P13073) - Cytochrome c oxidase subunit 4 isoform 1, mitochondrial - Homo sapiens (Human) - 1 TMS - Mitochondrion inner membrane; COX7A2 (P14406) - Cytochrome c oxidase subunit 7A2, mitochondrial - Homo sapiens (Human) - 1 TMS - Mitochondrion inner membrane; COX7C (P15954) - Cytochrome c oxidase subunit 7C, mitochondrial - Homo sapiens (Human) - 1 TMS - Mitochondrion inner membrane; COX5A (P20674) - Cytochrome c oxidase subunit 5A, mitochondrial - Homo sapiens (Human) - Mitochondrion inner membrane; COX7A1 (P24310) - Cytochrome c oxidase subunit 7A1, mitochondrial - Homo sapiens (Human) - 1 TMS - Mitochondrion inner membrane; Cox8b (P48772) - Cytochrome c oxidase subunit 8B, mitochondrial - Mus musculus (Mouse) - 1 TMS; COX6A2 (Q02221) - Cytochrome c oxidase subunit 6A2, mitochondrial - Homo sapiens (Human) - 1 TMS - Mitochondrion inner membrane; COX6B2 (Q6YFQ2) - Cytochrome c oxidase subunit 6B2 - Homo sapiens (Human) - Mitochondrion intermembrane space; COX8C (Q7Z4L0) - Cytochrome c oxidase subunit 8C, mitochondrial - Homo sapiens (Human) - 1 TMS; COX7B2 (Q8TF08) - Cytochrome c oxidase subunit 7B2, mitochondrial - Homo sapiens (Human) - 1 TMS; COX4I2 (Q96KJ9) - Cytochrome c oxidase subunit 4 isoform 2, mitochondrial - Homo sapiens (Human) - 1 TMS - Mitochondrion inner membrane; COX16 (Q9P0S2) - Cytochrome c oxidase assembly protein COX16 homolog, mitochondrial - Homo sapiens (Human) - 1 TMS
  Structures: 3VRJ, 5Z62
  OMIM: 220110, 516030, 535000, 550500, 516040, 516050, 123864, 607976, 612714, 603773, 123866, 602009, 123995, 123996, 609811, 603774, 123870
  PMIDs: 7219534, 7530363, 12949126, 11130070, 12840039, 14760490, 6260957, 1757091, 1322638, 9389715, 9851701, 10980727, 12140182, 16284789, 2550900, 226894, 8277847, 9806551, 10486321, 16776823, 8240356, 7496173, 8630495, 9461455, 2444497, 2157630, 14702039, 15489334, 10337626, 1311608, 19608861, 11311561, 11780052, 19268275, 2853101, 18197981, 16572171, 8313870, 7498159, 2840351, 1646156, 8806766, 1327966, 9177785, 12874793, 15905330, 1327965, 9344674, 11997101, 10335655, 15057824, 1309697, 2550906, 11004498, 14574404, 15623157, 2155413, 10072584, 7711081, 2543673, 2847943, 12909344
  Pfam: PF00115, PF00116, PF02790, PF00510, PF02936, PF02284, PF01215, PF02046, PF02297, PF02238, PF05392, PF02285

3.D.4.11.2  Three subunit cytochrome c oxidase including subunits I (524 aas and 13 TMSs in a 1 + (2)6 TMS arrangement); II (232 aas and 3 - 5 TMSs in a 2 TMSs (N-terminal) + 1 - 3 TMSs (C-terminal) arrangement), and III (256 aas and 7 TMSs about equally spaced). It is a biological temperature-sensing electrical regulator of the devil worm, Halicephalobus mephisto (Guerin et al. 2024). This extremophile metazoan was isolated 1.3 km underground in a South African goldmine, where it adapted to heat and potentially to hypoxia, making its mitochondrial sequence a likely target of adaptational change. The complete mitochondrial genome sequence of this organism was obtained, and it showed through dN/dS analysis evidence of positive selection in H. mephisto cytochrome c oxidase subunits. Seventeen of the positively selected amino acid substitutions were located in proximity to the H- and K-pathway proton channels of the complex. The H. mephisto cytochrome c oxidase completely shuts down at low temperatures (20 °C), leading to a 4.8-fold reduction in the transmembrane proton gradient (ΔΨm) compared to the optimal temperature (37 °C). Direct measurement of oxygen consumption found a corresponding 4.6-fold drop at 20 °C compared to 37 °C. Correspondingly, the lifecycle of H. mephisto takes four times longer at low temperature than at higher. This elegant evolutionary adaptation creates a finely-tuned mitochondrial temperature sensor, allowing this ectothermic organism to maximize its reproductive success across varying environmental temperatures (Guerin et al. 2024).
  Example: Cytochrome oxidase of Halicephalobus mephisto (a subterrestrial
  Substrates: hydron, electron
  Protein: WRI60233.1 - cytochrome c oxidase subunit I (mitochondrion) - Halicephalobus mephisto - 13 TMS

3.D.4.12.1  Cytochrome ubiquinol oxidase subunits I and II of 878 aas and 8 or 9 N-terminal TMSs (I), and 342 aas and 9 TMSs. While subunit I is very distant to many other subunits I from other bacteria, subunit II is much more similar.
  Example: Cyt Ox of Desulfococcus multivorans
  Substrates: proton
  Proteins: WP_020878493.1 - cytochrome ubiquinol oxidase subunit I - Desulfococcus multivorans - 8 TMS; WP_020877055.1 - cytochrome d ubiquinol oxidase subunit II - Desulfococcus multivorans - 9 TMS